MNXR167878: reaction in the MetaNetX namespace

Reaction: 2-(9Z-octadecenoyl)-sn-glycero-3-phosphocholine + H(+) + octadecanoate = 1-octadecanoyl-2-(9Z-octadecenoyl)-sn-glycero-3-phosphocholine + H2O
Mass and charge balanced.
Compounds:
- 2-(9Z-octadecenoyl)-sn-glycero-3-phosphocholine (MNXM1364346; chebi:76071), C26H52NO7P, charge 0, SMILES CCCCCCCC/C=C\CCCCCCCC(=O)O[C@H](CO)COP(=O)([O-])OCC[N+](C)(C)C
- H(+) (MNXM1; mnx:PROTON), H, charge 1, SMILES [H+]
- octadecanoate (MNXM236; chebi:25629), C18H35O2, charge -1, SMILES CCCCCCCCCCCCCCCCCC(=O)[O-]
- 1-octadecanoyl-2-(9Z-octadecenoyl)-sn-glycero-3-phosphocholine (MNXM32526; chebi:75034), C44H86NO8P, charge 0, SMILES CCCCCCCC/C=C\CCCCCCCC(=O)O[C@H](COC(=O)CCCCCCCCCCCCCCCCC)COP(=O)([O-])OCC[N+](C)(C)C
- H2O (WATER; mnx:WATER), H2O, charge 0, SMILES [H]O[H]

The same reaction in each source database:
- Rhea 40823: 1-octadecanoyl-2-(9Z-octadecenoyl)-sn-glycero-3-phosphocholine + H2O = 2-(9Z-octadecenoyl)-sn-glycero-3-phosphocholine + octadecanoate + H(+)
